4-methylbenz(a)anthracene
Danio rerio, Comparative Toxicogenomics Database, MeSH C040143

Effects on cell and tissue processes:
- 4-methylbenz(a)anthracene affects body morphogenesis, in Embryo, Nonmammalian (PMID 35033653)
- [4-methylbenz(a)anthracene affects embryo development] which affects circulatory system development, in Embryo, Nonmammalian, Cardiovascular System (PMID 35033653)
- [4-methylbenz(a)anthracene affects embryo development] which affects developmental growth, in Embryo, Nonmammalian (PMID 35033653)
- 4-methylbenz(a)anthracene affects embryo development, in Embryo, Nonmammalian (PMID 35033653)
- 4-methylbenz(a)anthracene affects embryo development, in Embryo, Nonmammalian, Mouth (PMID 35033653)
- 4-methylbenz(a)anthracene affects embryo development, in Embryo, Nonmammalian, Yolk Sac (PMID 35033653)
- 4-methylbenz(a)anthracene affects embryo development, in Embryo, Nonmammalian, Tail (PMID 35033653)
- [4-methylbenz(a)anthracene affects embryo development] which affects hatching, in Embryo, Nonmammalian (PMID 35033653)
- [4-methylbenz(a)anthracene affects embryo development] which affects head development, in Embryo, Nonmammalian, Head (PMID 35033653)
- [4-methylbenz(a)anthracene affects embryo development] which affects locomotion, in Embryo, Nonmammalian (PMID 35033653)
- [4-methylbenz(a)anthracene affects embryo development] which affects pericardium development, in Embryo, Nonmammalian, Pericardium (PMID 35033653)
- 4-methylbenz(a)anthracene results in decreased embryo development, in Embryo, Nonmammalian (PMID 36585251)
